Ortholog: 5-azacytidine-induced protein 1
KEGG ortholog K16540
Symbol: AZI1, CEP131

[Functional classification]
  KEGG Orthology (KO) > Brite Hierarchies > Protein families: genetic information processing > Chromosome and associated proteins
  KEGG Orthology (KO) > Brite Hierarchies > Protein families: signaling and cellular processes > Cilium and associated proteins
  Chromosome and associated proteins > Eukaryotic type > Centrosome formation proteins > Pericentriolar materials (PCM) > Other PCM proteins
  Cilium and associated proteins > Primary cilia and associated proteins > Other primary cilia associated proteins

[Genes in model organisms]
  Homo sapiens (human): CEP131
  Mus musculus (house mouse): Cep131
  Drosophila melanogaster (fruit fly): dila
  Rattus norvegicus (rat): Cep131
  Danio rerio (zebrafish): cep131

[References]
  Staples CJ et al. The centriolar satellite protein Cep131 is important for genome stability. J Cell Sci 125:4770-9 (2012) doi:10.1242/jcs.104059
  Ma L and Jarman AP. Dilatory is a Drosophila protein related to AZI1 (CEP131) that is located at the ciliary base and required for cilium formation. J Cell Sci 124:2622-30 (2011) doi:10.1242/jcs.084798
